bisphenol A (part 15 of 39)
Homo sapiens, Comparative Toxicogenomics Database, MeSH C006780

- [INS protein co-treated with Dexamethasone co-treated with 1-Methyl-3-isobutylxanthine co-treated with Indomethacin co-treated with bisphenol A] results in increased expression of FBLN1 mRNA (PMID 28628672)
- [bisphenol A co-treated with Fulvestrant] results in increased methylation of FBN1 gene (PMID 31601247)
- [INS protein co-treated with Dexamethasone co-treated with 1-Methyl-3-isobutylxanthine co-treated with Indomethacin co-treated with bisphenol A] results in decreased expression of FBN2 mRNA (PMID 28628672)
- [bisphenol A co-treated with Fulvestrant] results in increased methylation of FBRSL1 gene (PMID 31601247)
- [bisphenol A co-treated with Fulvestrant] results in increased methylation of FBXL13 gene (PMID 31601247)
- [INS protein co-treated with Dexamethasone co-treated with 1-Methyl-3-isobutylxanthine co-treated with Indomethacin co-treated with bisphenol A] results in increased expression of FBXL14 mRNA (PMID 28628672)
- [bisphenol A co-treated with Fulvestrant] results in decreased methylation of FBXL18 gene (PMID 31601247)
- [INS protein co-treated with Dexamethasone co-treated with 1-Methyl-3-isobutylxanthine co-treated with Indomethacin co-treated with bisphenol A] results in increased expression of FBXL3 mRNA (PMID 28628672)
- [bisphenol A co-treated with Fulvestrant] results in increased methylation of FBXL7 gene (PMID 31601247)
- [INS protein co-treated with Dexamethasone co-treated with 1-Methyl-3-isobutylxanthine co-treated with Indomethacin co-treated with bisphenol A] results in increased expression of FBXL7 mRNA (PMID 28628672)
- [bisphenol A co-treated with Fulvestrant] results in decreased methylation of FBXO16 gene (PMID 31601247)
- [bisphenol A co-treated with Fulvestrant] results in increased methylation of FBXO22 gene (PMID 31601247)
- [bisphenol A co-treated with Fulvestrant] results in increased methylation of FBXO28 gene (PMID 31601247)
- [bisphenol A co-treated with Fulvestrant] results in increased methylation of FBXO3 gene (PMID 31601247)
- [INS protein co-treated with Dexamethasone co-treated with 1-Methyl-3-isobutylxanthine co-treated with Indomethacin co-treated with bisphenol A] results in increased expression of FBXO3 mRNA (PMID 28628672)
- [bisphenol A co-treated with Fulvestrant] results in increased methylation of FBXO30 gene (PMID 31601247)
- [bisphenol A co-treated with Fulvestrant] results in increased methylation of FBXO32 gene (PMID 31601247)
- [bisphenol A co-treated with Fulvestrant] results in increased methylation of FBXO39 gene (PMID 31601247)
- [INS protein co-treated with Dexamethasone co-treated with 1-Methyl-3-isobutylxanthine co-treated with Indomethacin co-treated with bisphenol A] results in increased expression of FBXO4 mRNA (PMID 28628672)
- [bisphenol A co-treated with Fulvestrant] results in decreased methylation of FBXO40 gene (PMID 31601247)
- [INS protein co-treated with Dexamethasone co-treated with 1-Methyl-3-isobutylxanthine co-treated with Indomethacin co-treated with bisphenol A] results in decreased expression of FBXO41 mRNA (PMID 28628672)
- [INS protein co-treated with Dexamethasone co-treated with 1-Methyl-3-isobutylxanthine co-treated with Indomethacin co-treated with bisphenol A] results in increased expression of FBXO8 mRNA (PMID 28628672)
- [INS protein co-treated with Dexamethasone co-treated with 1-Methyl-3-isobutylxanthine co-treated with Indomethacin co-treated with bisphenol A] results in increased expression of FBXW5 mRNA (PMID 28628672)
- [bisphenol A co-treated with Fulvestrant] results in decreased methylation of FBXW7 gene (PMID 31601247)
- [bisphenol A co-treated with Fulvestrant] results in decreased methylation of FCER1G gene (PMID 31601247)
- [bisphenol A co-treated with Fulvestrant] results in increased methylation of FCGR2A gene (PMID 31601247)
- endotoxin, Escherichia coli inhibits the reaction [bisphenol A results in decreased expression of FCGR3A protein] (PMID 32080224)
- [INS protein co-treated with Dexamethasone co-treated with 1-Methyl-3-isobutylxanthine co-treated with Indomethacin co-treated with bisphenol A] results in increased expression of FCGRT mRNA (PMID 28628672)
- [bisphenol A co-treated with Fulvestrant] results in decreased methylation of FCHSD2 gene (PMID 31601247)
- [bisphenol A co-treated with Fulvestrant] results in increased methylation of FCRL4 gene (PMID 31601247)
- [bisphenol A co-treated with Fulvestrant] results in decreased methylation of FCRLB gene (PMID 31601247)
- [bisphenol A co-treated with Fulvestrant] results in decreased methylation of FCSK gene (PMID 31601247)
- [bisphenol A co-treated with Fulvestrant] results in decreased methylation of FECH gene (PMID 31601247)
- Melatonin promotes the reaction [bisphenol A results in increased expression of FEN1 mRNA] (PMID 36633214)
- [bisphenol A co-treated with Fulvestrant] results in increased methylation of FENDRR gene (PMID 31601247)
- [bisphenol A co-treated with Fulvestrant] results in increased methylation of FER gene (PMID 31601247)
- [INS protein co-treated with Dexamethasone co-treated with 1-Methyl-3-isobutylxanthine co-treated with Indomethacin co-treated with bisphenol A] results in decreased expression of FER1L4 mRNA (PMID 28628672)
- [INS protein co-treated with Dexamethasone co-treated with 1-Methyl-3-isobutylxanthine co-treated with Indomethacin co-treated with bisphenol A] results in increased expression of FES mRNA (PMID 28628672)
- [bisphenol A co-treated with Fulvestrant] results in decreased methylation of FEZF2 gene (PMID 31601247)
- [ginger extract results in increased abundance of Oils, Volatile] inhibits the reaction [bisphenol A results in increased expression of FGB protein] (PMID 33376534)
- [bisphenol A co-treated with Fulvestrant] results in decreased methylation of FGF12 gene (PMID 31601247)
- [bisphenol A co-treated with Fulvestrant] results in increased methylation of FGF13 gene (PMID 31601247)
- [bisphenol A co-treated with Fulvestrant] results in increased methylation of FGF17 gene (PMID 31601247)
- [bisphenol A co-treated with Fulvestrant] results in decreased methylation of FGF20 gene (PMID 31601247)
- [ginger extract results in increased abundance of Oils, Volatile] inhibits the reaction [bisphenol A results in increased expression of FGFR1OP2 protein] (PMID 33376534)
- [INS protein co-treated with Dexamethasone co-treated with 1-Methyl-3-isobutylxanthine co-treated with Indomethacin co-treated with bisphenol A] results in increased expression of FGFR3 mRNA (PMID 28628672)
- [bisphenol A co-treated with Fulvestrant] results in decreased methylation of FGGY gene (PMID 31601247)
- [INS protein co-treated with Dexamethasone co-treated with 1-Methyl-3-isobutylxanthine co-treated with Indomethacin co-treated with bisphenol A] results in decreased expression of FGR mRNA (PMID 28628672)
- [INS protein co-treated with Dexamethasone co-treated with 1-Methyl-3-isobutylxanthine co-treated with Indomethacin co-treated with bisphenol A] results in decreased expression of FHIP1B mRNA (PMID 28628672)
- [bisphenol A co-treated with Fulvestrant] results in increased methylation of FHL3 gene (PMID 31601247)
- [bisphenol A co-treated with Fulvestrant] results in decreased methylation of FHL5 gene (PMID 31601247)
- [bisphenol A co-treated with Fulvestrant] results in increased methylation of FHOD1 gene (PMID 31601247)
- [INS protein co-treated with Dexamethasone co-treated with 1-Methyl-3-isobutylxanthine co-treated with Indomethacin co-treated with bisphenol A] results in decreased expression of FHOD1 mRNA (PMID 28628672)
- [bisphenol A co-treated with Fulvestrant] affects the methylation of FHOD3 gene (PMID 31601247)
- [bisphenol A co-treated with Fulvestrant] results in increased methylation of FIBIN gene (PMID 31601247)
- [bisphenol A co-treated with Fulvestrant] results in decreased methylation of FIG4 gene (PMID 31601247)
- [bisphenol A co-treated with Fulvestrant] results in increased methylation of FIGNL2 gene (PMID 31601247)
- [bisphenol A co-treated with Fulvestrant] results in decreased methylation of FIP1L1 gene (PMID 31601247)
- [INS protein co-treated with Dexamethasone co-treated with 1-Methyl-3-isobutylxanthine co-treated with Indomethacin co-treated with bisphenol A] results in decreased expression of FJX1 mRNA (PMID 28628672)
- [[ginger extract results in increased abundance of Oils, Volatile] which co-treated with bisphenol A] affects the expression of FKBP14 protein (PMID 33376534)
- [INS protein co-treated with Dexamethasone co-treated with 1-Methyl-3-isobutylxanthine co-treated with Indomethacin co-treated with bisphenol A] results in decreased expression of FKBP1A mRNA (PMID 28628672)
- [bisphenol A co-treated with Fulvestrant] results in increased methylation of FKBP1A-SDCBP2 gene (PMID 31601247)
- [INS protein co-treated with Dexamethasone co-treated with 1-Methyl-3-isobutylxanthine co-treated with Indomethacin co-treated with bisphenol A] results in increased expression of FKBP1B mRNA (PMID 28628672)
- [bisphenol A co-treated with Fulvestrant] results in decreased methylation of FKBP6 gene (PMID 31601247)
- [INS protein co-treated with Dexamethasone co-treated with 1-Methyl-3-isobutylxanthine co-treated with Indomethacin co-treated with bisphenol A] results in increased expression of FKBP7 mRNA (PMID 28628672)
- [INS protein co-treated with Dexamethasone co-treated with 1-Methyl-3-isobutylxanthine co-treated with Indomethacin co-treated with bisphenol A] results in increased expression of FKBP9 mRNA (PMID 28628672)
- [bisphenol A co-treated with Fulvestrant] results in increased methylation of FKRP gene (PMID 31601247)
- FLG gene mutant form affects the susceptibility to bisphenol A (PMID 30245359)
- [FLG gene mutant form affects the susceptibility to bisphenol A] which results in decreased secretion of FSHB protein (PMID 30245359)
- [FLG gene mutant form affects the susceptibility to bisphenol A] which results in increased secretion of Estradiol (PMID 30245359)
- [FLG gene mutant form affects the susceptibility to bisphenol A] which results in increased secretion of SHBG protein (PMID 30245359)
- [FLG gene mutant form affects the susceptibility to bisphenol A] which results in increased secretion of Testosterone (PMID 30245359)
- Fulvestrant affects the reaction [bisphenol A affects the expression of FLG mRNA] (PMID 28701262)
- [bisphenol A co-treated with Fulvestrant] affects the methylation of FLI1 gene (PMID 31601247)
- [INS protein co-treated with Dexamethasone co-treated with 1-Methyl-3-isobutylxanthine co-treated with Indomethacin co-treated with bisphenol A] results in increased expression of FLI1 mRNA (PMID 28628672)
- [INS protein co-treated with Dexamethasone co-treated with 1-Methyl-3-isobutylxanthine co-treated with Indomethacin co-treated with bisphenol A] results in decreased expression of FLNB mRNA (PMID 28628672)
- [bisphenol A co-treated with Fulvestrant] results in increased methylation of FLNC gene (PMID 31601247)
- [INS protein co-treated with Dexamethasone co-treated with 1-Methyl-3-isobutylxanthine co-treated with Indomethacin co-treated with bisphenol A] results in decreased expression of FLOT2 mRNA (PMID 28628672)
- [bisphenol A co-treated with Fulvestrant] results in increased methylation of FLRT2 gene (PMID 31601247)
- [INS protein co-treated with Dexamethasone co-treated with 1-Methyl-3-isobutylxanthine co-treated with Indomethacin co-treated with bisphenol A] results in increased expression of FLRT2 mRNA (PMID 28628672)
- [bisphenol A co-treated with Fulvestrant] results in increased methylation of FLT1 gene (PMID 31601247)
- [bisphenol A co-treated with Fulvestrant] affects the methylation of FMN2 gene (PMID 31601247)
- [bisphenol A co-treated with Fulvestrant] results in increased methylation of FMNL2 gene (PMID 31601247)
- [INS protein co-treated with Dexamethasone co-treated with 1-Methyl-3-isobutylxanthine co-treated with Indomethacin co-treated with bisphenol A] results in increased expression of FMO3 mRNA (PMID 28628672)
- [INS protein co-treated with Dexamethasone co-treated with 1-Methyl-3-isobutylxanthine co-treated with Indomethacin co-treated with bisphenol A] results in increased expression of FMO4 mRNA (PMID 28628672)
- [bisphenol A co-treated with Fulvestrant] results in increased methylation of FMO6P gene (PMID 31601247)
- [bisphenol A co-treated with Fulvestrant] results in increased methylation of FMOD gene (PMID 31601247)
- [INS protein co-treated with Dexamethasone co-treated with 1-Methyl-3-isobutylxanthine co-treated with Indomethacin co-treated with bisphenol A] results in increased expression of FMOD mRNA (PMID 28628672)
- FOXA1 protein affects the reaction [bisphenol A results in increased expression of FN1 protein] (PMID 26363213)
- [INS protein co-treated with Dexamethasone co-treated with 1-Methyl-3-isobutylxanthine co-treated with Indomethacin co-treated with bisphenol A] results in decreased expression of FNBP1 mRNA (PMID 28628672)
- [bisphenol A co-treated with Fulvestrant] results in increased methylation of FNBP1L gene (PMID 31601247)
- [INS protein co-treated with Dexamethasone co-treated with 1-Methyl-3-isobutylxanthine co-treated with Indomethacin co-treated with bisphenol A] results in decreased expression of FNBP4 mRNA (PMID 28628672)
- [bisphenol A co-treated with Fulvestrant] results in increased methylation of FNDC1 gene (PMID 31601247)
- [bisphenol A co-treated with Fulvestrant] affects the methylation of FNDC3A gene (PMID 31601247)
- [INS protein co-treated with Dexamethasone co-treated with 1-Methyl-3-isobutylxanthine co-treated with Indomethacin co-treated with bisphenol A] results in increased expression of FNDC3B mRNA (PMID 28628672)
- 2-(2-amino-3-methoxyphenyl)-4H-1-benzopyran-4-one inhibits the reaction [bisphenol A results in increased expression of FOS mRNA] (PMID 20875696)
- bisphenol A affects the reaction [Doxorubicin affects the expression of FOS mRNA] (PMID 31470548)
- bisphenol A inhibits the reaction [Doxorubicin results in decreased expression of FOS mRNA] (PMID 26320837)
- GPER1 mRNA affects the reaction [bisphenol A results in increased expression of FOS protein] (PMID 22552965)
- GPER1 protein promotes the reaction [bisphenol A results in increased expression of FOS mRNA] (PMID 20875696)
- TGFB3 protein inhibits the reaction [bisphenol A results in increased expression of FOS mRNA] (PMID 26224478)
- [INS protein co-treated with Dexamethasone co-treated with 1-Methyl-3-isobutylxanthine co-treated with Indomethacin co-treated with bisphenol A] results in decreased expression of FOSL1 mRNA (PMID 28628672)
- 2-(4-morpholinyl)-8-phenyl-4H-1-benzopyran-4-one inhibits the reaction [bisphenol A results in decreased expression of FOXA1 protein] (PMID 26363213)
- FOXA1 protein affects the reaction [bisphenol A results in increased expression of VIM protein] (PMID 26363213)
- [bisphenol A co-treated with Fulvestrant] results in increased methylation of FOXM1 gene (PMID 31601247)
- [bisphenol A co-treated with Fulvestrant] results in decreased methylation of FOXO1 gene (PMID 31601247)
- [naringenin metabolite co-treated with bisphenol A] results in increased expression of FOXO3 mRNA (PMID 36235125)
- [bisphenol A co-treated with Fulvestrant] results in increased methylation of FOXO4 gene (PMID 31601247)
- [bisphenol A co-treated with Fulvestrant] results in increased methylation of FOXP1 gene (PMID 31601247)
- [INS protein co-treated with Dexamethasone co-treated with 1-Methyl-3-isobutylxanthine co-treated with Indomethacin co-treated with bisphenol A] results in increased expression of FOXP1 mRNA (PMID 28628672)
- [bisphenol A co-treated with Fulvestrant] results in decreased methylation of FOXP2 gene (PMID 31601247)
- [bisphenol A co-treated with Fulvestrant] results in increased methylation of FOXRED1 gene (PMID 31601247)
- [bisphenol A co-treated with Fulvestrant] results in decreased methylation of FRA10AC1 gene (PMID 31601247)
- [bisphenol A co-treated with Fulvestrant] results in increased methylation of FREM1 gene (PMID 31601247)
- [bisphenol A co-treated with Fulvestrant] results in increased methylation of FRMD4A gene (PMID 31601247)
- [INS protein co-treated with Dexamethasone co-treated with 1-Methyl-3-isobutylxanthine co-treated with Indomethacin co-treated with bisphenol A] results in decreased expression of FRMD4A mRNA (PMID 28628672)
- [bisphenol A co-treated with Fulvestrant] results in increased methylation of FRMD6 gene (PMID 31601247)
- [bisphenol A co-treated with Fulvestrant] results in increased methylation of FRMPD1 gene (PMID 31601247)
- [bisphenol A co-treated with Fulvestrant] results in increased methylation of FRMPD4 gene (PMID 31601247)
- [INS protein co-treated with Dexamethasone co-treated with 1-Methyl-3-isobutylxanthine co-treated with Indomethacin co-treated with bisphenol A] results in decreased expression of FRMPD4 mRNA (PMID 28628672)
- [bisphenol A co-treated with Fulvestrant] results in increased methylation of FRS2 gene (PMID 31601247)
- bisphenol A inhibits the reaction [FSHB results in increased expression of IGF1 mRNA] (PMID 20064783)
- bisphenol A inhibits the reaction [FSHB results in increased secretion of Estradiol] (PMID 20064783)
- bisphenol A promotes the reaction [[Gonadotropins, Equine co-treated with Chorionic Gonadotropin] results in increased expression of FSHR mRNA] (PMID 28648634)
- [bisphenol A co-treated with Fulvestrant] results in increased methylation of FSIP1 gene (PMID 31601247)
- [INS protein co-treated with Dexamethasone co-treated with 1-Methyl-3-isobutylxanthine co-treated with Indomethacin co-treated with bisphenol A] results in increased expression of FST mRNA (PMID 28628672)
- [bisphenol A co-treated with Fulvestrant] results in increased methylation of FSTL1 gene (PMID 31601247)
- [INS protein co-treated with Dexamethasone co-treated with 1-Methyl-3-isobutylxanthine co-treated with Indomethacin co-treated with bisphenol A] results in increased expression of FSTL1 mRNA (PMID 28628672)
- [bisphenol A co-treated with Fulvestrant] results in increased methylation of FSTL4 gene (PMID 31601247)
- bisphenol A results in decreased expression of and results in increased degradation of FTH1 protein (PMID 38103660)
- Chloroquine inhibits the reaction [bisphenol A results in decreased expression of FTH1 protein] (PMID 38103660, 38326183)
- NCOA4 protein affects the reaction [bisphenol A results in decreased expression of FTH1 protein] (PMID 38326183)
- NCOA4 protein promotes the reaction [bisphenol A results in decreased expression of FTH1 protein] (PMID 38103660)
- [bisphenol A co-treated with Fulvestrant] results in decreased methylation of FTLP10 gene (PMID 31601247)
- [INS protein co-treated with Dexamethasone co-treated with 1-Methyl-3-isobutylxanthine co-treated with Indomethacin co-treated with bisphenol A] results in increased expression of FTO mRNA (PMID 28628672)
- endotoxin, Escherichia coli inhibits the reaction [bisphenol A results in decreased expression of FUT4 protein] (PMID 32080224)
- [bisphenol A co-treated with Fulvestrant] results in decreased methylation of FUT8 gene (PMID 31601247)
- [INS protein co-treated with Dexamethasone co-treated with 1-Methyl-3-isobutylxanthine co-treated with Indomethacin co-treated with bisphenol A] results in increased expression of FUT8 mRNA (PMID 28628672)
- [INS protein co-treated with Dexamethasone co-treated with 1-Methyl-3-isobutylxanthine co-treated with Indomethacin co-treated with bisphenol A] results in increased expression of FUT8-AS1 mRNA (PMID 28628672)
- [INS protein co-treated with Dexamethasone co-treated with 1-Methyl-3-isobutylxanthine co-treated with Indomethacin co-treated with bisphenol A] results in increased expression of FUZ mRNA (PMID 28628672)
- [bisphenol A co-treated with Fulvestrant] results in increased methylation of FXYD1 gene (PMID 31601247)
- [INS protein co-treated with Dexamethasone co-treated with 1-Methyl-3-isobutylxanthine co-treated with Indomethacin co-treated with bisphenol A] results in decreased expression of FXYD5 mRNA (PMID 28628672)
- [bisphenol A co-treated with Fulvestrant] results in increased methylation of FYB2 gene (PMID 31601247)
- [bisphenol A co-treated with Fulvestrant] results in increased methylation of FYN gene (PMID 31601247)
- [INS protein co-treated with Dexamethasone co-treated with 1-Methyl-3-isobutylxanthine co-treated with Indomethacin co-treated with bisphenol A] results in increased expression of FZD1 mRNA (PMID 28628672)
- [bisphenol A co-treated with Fulvestrant] results in increased methylation of FZD2 gene (PMID 31601247)
- [INS protein co-treated with Dexamethasone co-treated with 1-Methyl-3-isobutylxanthine co-treated with Indomethacin co-treated with bisphenol A] results in increased expression of FZD2 mRNA (PMID 28628672)
- [INS protein co-treated with Dexamethasone co-treated with 1-Methyl-3-isobutylxanthine co-treated with Indomethacin co-treated with bisphenol A] results in increased expression of FZD5 mRNA (PMID 28628672)
- [INS protein co-treated with Dexamethasone co-treated with 1-Methyl-3-isobutylxanthine co-treated with Indomethacin co-treated with bisphenol A] results in increased expression of FZD7 mRNA (PMID 28628672)
- [INS protein co-treated with Dexamethasone co-treated with 1-Methyl-3-isobutylxanthine co-treated with Indomethacin co-treated with bisphenol A] results in decreased expression of FZD9 mRNA (PMID 28628672)
- [Phenolsulfonphthalein deficiency co-treated with bisphenol A deficiency] results in increased expression of G3BP1 protein (PMID 31629898)
- [bisphenol A co-treated with Fulvestrant] results in increased methylation of GAA gene (PMID 31601247)
- [bisphenol A co-treated with Fulvestrant] results in increased methylation of GAB3 gene (PMID 31601247)
- [bisphenol A co-treated with Fulvestrant] results in decreased methylation of GABBR1 gene (PMID 31601247)
- [bisphenol A co-treated with Fulvestrant] results in decreased methylation of GABRB3 gene (PMID 31601247)
- [bisphenol A co-treated with Fulvestrant] results in increased methylation of GABRE gene (PMID 31601247)
- [bisphenol A co-treated with Fulvestrant] results in increased methylation of GABRG2 gene (PMID 31601247)
- [bisphenol A co-treated with Fulvestrant] results in decreased methylation of GAD1 gene (PMID 31601247)
- [bisphenol A co-treated with cylindrospermopsin] results in increased expression of GADD45A mRNA (PMID 32244372)
- [bisphenol A co-treated with Quercetin] results in decreased expression of GADD45A mRNA (PMID 36982678)
- [naringenin co-treated with bisphenol A] results in increased expression of GADD45A mRNA (PMID 36235125)
- [naringenin metabolite co-treated with bisphenol A] results in increased expression of GADD45A mRNA (PMID 36235125)
- [bisphenol A co-treated with Fulvestrant] results in decreased methylation of GAK gene (PMID 31601247)
- [bisphenol A co-treated with Fulvestrant] results in decreased methylation of GAL3ST1 gene (PMID 31601247)
- [bisphenol A co-treated with Fulvestrant] results in decreased methylation of GAL3ST2 gene (PMID 31601247)
- [bisphenol A co-treated with Fulvestrant] results in increased methylation of GAL3ST4 gene (PMID 31601247)
- [bisphenol A co-treated with Fulvestrant] results in increased methylation of GALNT1 gene (PMID 31601247)
- [bisphenol A co-treated with Fulvestrant] results in increased methylation of GALNT2 gene (PMID 31601247)
- [bisphenol A co-treated with Fulvestrant] results in increased methylation of GALNT5 gene (PMID 31601247)
- [bisphenol A co-treated with Fulvestrant] results in increased methylation of GALNT7 gene (PMID 31601247)
- [bisphenol A co-treated with Fulvestrant] results in increased methylation of GALNT9 gene (PMID 31601247)
- [INS protein co-treated with Dexamethasone co-treated with 1-Methyl-3-isobutylxanthine co-treated with Indomethacin co-treated with bisphenol A] results in decreased expression of GAPDH mRNA (PMID 28628672)
- [bisphenol A co-treated with Fulvestrant] results in increased methylation of GAPDHS gene (PMID 31601247)
- [bisphenol A co-treated with Fulvestrant] results in increased methylation of GARNL3 gene (PMID 31601247)
- [bisphenol A co-treated with Fulvestrant] results in decreased methylation of GAS2 gene (PMID 31601247)
- [bisphenol A co-treated with Fulvestrant] results in decreased methylation of GAS7 gene (PMID 31601247)
- [bisphenol A co-treated with Fulvestrant] results in increased methylation of GAST gene (PMID 31601247)
- [bisphenol A co-treated with Fulvestrant] results in increased methylation of GATA4 gene (PMID 31601247)
- [bisphenol A co-treated with Fulvestrant] results in decreased methylation of GATA6 gene (PMID 31601247)
- [bisphenol A co-treated with Fulvestrant] results in increased methylation of GATAD2A gene (PMID 31601247)
- [bisphenol A co-treated with Fulvestrant] results in increased methylation of GBP1 gene (PMID 31601247)
- [bisphenol A co-treated with Fulvestrant] results in increased methylation of GBP4 gene (PMID 31601247)
- [INS protein co-treated with Dexamethasone co-treated with 1-Methyl-3-isobutylxanthine co-treated with Indomethacin co-treated with bisphenol A] results in increased expression of GBP6 mRNA (PMID 28628672)
- [bisphenol A co-treated with cylindrospermopsin] results in increased expression of GCLC mRNA (PMID 32244372)
- [bisphenol A co-treated with Fulvestrant] results in increased methylation of GCM1 gene (PMID 31601247)
- [INS protein co-treated with Dexamethasone co-treated with 1-Methyl-3-isobutylxanthine co-treated with Indomethacin co-treated with bisphenol A] results in increased expression of GCOM1 mRNA (PMID 28628672)
- [bisphenol A co-treated with Fulvestrant] results in increased methylation of GCSAML gene (PMID 31601247)
- [bisphenol A co-treated with Fulvestrant] results in increased methylation of GDE1 gene (PMID 31601247)
- [bisphenol A co-treated with Fulvestrant] results in increased methylation of GDF2 gene (PMID 31601247)
- bisphenol A affects the reaction [Bucladesine affects the expression of GDF3 mRNA] (PMID 31400064)
- bisphenol A affects the reaction [Bucladesine affects the expression of GDF3 protein] (PMID 31400064)
- [bisphenol A co-treated with Fulvestrant] results in decreased methylation of GDI2 gene (PMID 31601247)
- [Phenolsulfonphthalein deficiency co-treated with bisphenol A deficiency] results in increased expression of GDI2 protein (PMID 31629898)
- [bisphenol A co-treated with Fulvestrant] results in increased methylation of GDPD5 gene (PMID 31601247)
- [INS protein co-treated with Dexamethasone co-treated with 1-Methyl-3-isobutylxanthine co-treated with Indomethacin co-treated with bisphenol A] results in increased expression of GEM mRNA (PMID 28628672)
- [bisphenol A co-treated with Fulvestrant] results in increased methylation of GEMIN8 gene (PMID 31601247)
- [INS protein co-treated with Dexamethasone co-treated with 1-Methyl-3-isobutylxanthine co-treated with Indomethacin co-treated with bisphenol A] results in increased expression of GEMIN8 mRNA (PMID 28628672)
- [INS protein co-treated with Dexamethasone co-treated with 1-Methyl-3-isobutylxanthine co-treated with Indomethacin co-treated with bisphenol A] results in increased expression of GET1 mRNA (PMID 28628672)
- [bisphenol A co-treated with Fulvestrant] results in decreased methylation of GFPT2 gene (PMID 31601247)
- [bisphenol A co-treated with Fulvestrant] results in increased methylation of GFRA1 gene (PMID 31601247)
- [bisphenol A co-treated with Fulvestrant] results in increased methylation of GFRA2 gene (PMID 31601247)
- [INS protein co-treated with Dexamethasone co-treated with 1-Methyl-3-isobutylxanthine co-treated with Indomethacin co-treated with bisphenol A] results in increased expression of GGT7 mRNA (PMID 28628672)
- [INS protein co-treated with Dexamethasone co-treated with 1-Methyl-3-isobutylxanthine co-treated with Indomethacin co-treated with bisphenol A] results in increased expression of GHDC mRNA (PMID 28628672)
- [bisphenol A co-treated with Fulvestrant] results in increased methylation of GHRL gene (PMID 31601247)
- [INS protein co-treated with Dexamethasone co-treated with 1-Methyl-3-isobutylxanthine co-treated with Indomethacin co-treated with bisphenol A] results in decreased expression of GINS2 mRNA (PMID 28628672)
- [bisphenol A co-treated with Fulvestrant] results in decreased methylation of GIPC2 gene (PMID 31601247)
- [bisphenol A co-treated with Fulvestrant] results in increased methylation of GIPR gene (PMID 31601247)
- [bisphenol A co-treated with Fulvestrant] results in increased methylation of GIT1 gene (PMID 31601247)
- [bisphenol A co-treated with Fulvestrant] results in decreased methylation of GIT2 gene (PMID 31601247)
- bisphenol A affects the reaction [[Acetylcysteine co-treated with ascorbate-2-phosphate] affects the expression of GJA1 mRNA] (PMID 32610363)
- [Phenolsulfonphthalein co-treated with bisphenol A deficiency] results in increased expression of GJA1 protein (PMID 31629898)
- [Phenolsulfonphthalein deficiency co-treated with bisphenol A deficiency] results in decreased expression of GJA1 protein (PMID 31629898)
- [Phenolsulfonphthalein deficiency co-treated with bisphenol A] results in increased expression of GJA1 protein (PMID 31629898)
